MNXR199654: reaction in the MetaNetX namespace

Reaction: leinamycin biosynthesis intermediate 2 = leinamycin biosynthesis intermediate 3 + H2O
Mass and charge balanced.
Compounds:
- leinamycin biosynthesis intermediate 2 (MNXM1562951; metacycM:LNM-biosynthesis-intermediate-2), C36H52N5O13PS2*2, charge -2, SMILES [*]N[C@@H](COP(=O)([O-])OCC(C)(C)[C@@H](O)C(=O)NCCC(=O)NCCSC(=O)CC(O)(CC/C(C)=C/CC(=O)/C=C/C=C\C1=CSC([C@H](C)N)=N1)[C@@H](C)C(=O)[O-])C([*])=O
- leinamycin biosynthesis intermediate 3 (MNXM1562952; metacycM:LNM-biosynthesis-intermediate-3), C36H50N5O12PS2*2, charge -2, SMILES [*]N[C@@H](COP(=O)([O-])OCC(C)(C)[C@@H](O)C(=O)NCCC(=O)NCCSC(=O)/C=C(/CC/C(C)=C/CC(=O)/C=C/C=C\C1=CSC([C@H](C)N)=N1)[C@@H](C)C(=O)[O-])C([*])=O
- H2O (WATER; mnx:WATER), H2O, charge 0, SMILES [H]O[H]

The same reaction in each source database:
- MetaCyc RXN-22928: leinamycin biosynthesis intermediate 2 => leinamycin biosynthesis intermediate 3 + H2O
